KHDRBS3: pathway-derived functional interactions
Reactome functional interaction network. Organism: Homo sapiens.

KHDRBS3 is acted on by [catalysis] PTK6.